Doxepin
Organism: Homo sapiens

Receptors in cell-cell communication lists:
1. ADRA1A (Alpha-1A adrenergic receptor): listed by MetaLinksDB; metabolite binding; score 800; metabolite inhibition
2. ADRA1B (Alpha-1B adrenergic receptor): listed by MetaLinksDB; metabolite binding; score 800; metabolite inhibition
3. ADRA1D (Alpha-1D adrenergic receptor): listed by MetaLinksDB; metabolite binding; score 800; metabolite inhibition
4. ADRA2A (Alpha-2A adrenergic receptor): listed by MetaLinksDB; metabolite binding; score 800; metabolite inhibition
5. ADRA2C (Alpha-2C adrenergic receptor): listed by MetaLinksDB; metabolite binding; score 800; metabolite inhibition
6. CHRM1 (Muscarinic acetylcholine receptor M1): listed by MetaLinksDB; metabolite binding; score 800; metabolite inhibition
7. CHRM2 (Muscarinic acetylcholine receptor M2): listed by MetaLinksDB; metabolite binding; score 800; metabolite inhibition
8. CHRM3 (Muscarinic acetylcholine receptor M3): listed by MetaLinksDB; metabolite binding; score 800; metabolite inhibition
9. CHRM4 (Muscarinic acetylcholine receptor M4): listed by MetaLinksDB; metabolite binding; score 800; metabolite inhibition
10. CHRM5 (Muscarinic acetylcholine receptor M5): listed by MetaLinksDB; metabolite binding; score 800; metabolite inhibition
11. DRD2 (Dopamine receptor D2): listed by MetaLinksDB; metabolite binding; score 800; metabolite inhibition
12. HRH1 (Histamine H1 receptor): listed by MetaLinksDB; metabolite binding; score 800; metabolite inhibition
13. HRH2 (Histamine H2 receptor): listed by MetaLinksDB; metabolite binding; score 800; metabolite inhibition
14. HRH4 (Histamine H4 receptor): listed by MetaLinksDB; metabolite binding; score 800
15. HTR1A (5-hydroxytryptamine receptor 1A): listed by MetaLinksDB; metabolite binding; score 800; metabolite inhibition
16. HTR2B (5-hydroxytryptamine receptor 2B): listed by MetaLinksDB; metabolite binding; score 800; metabolite inhibition
17. HTR2C (5-hydroxytryptamine receptor 2C): listed by MetaLinksDB; metabolite binding; score 800; metabolite inhibition
18. HTR6 (5-hydroxytryptamine receptor 6): listed by MetaLinksDB; metabolite binding; score 800
19. SLC6A2 (Sodium-dependent noradrenaline transporter): listed by MetaLinksDB; metabolite inhibition; score 800
20. SLC6A4 (Sodium-dependent serotonin transporter): listed by MetaLinksDB; metabolite inhibition; score 800